Reaction: S-adenosyl-L-homocysteine + H(+) + (R)-metanephrine = S-adenosyl-L-methionine + (R)-adrenaline
Mass and charge balanced.
Compounds:
- S-adenosyl-L-homocysteine (MNXM1102167; chebi:57856), C14H20N6O5S, charge 0, SMILES NC1=NC=NC2=C1N=CN2[C@@H]1O[C@H](CSCC[C@H]([NH3+])C(=O)[O-])[C@@H](O)[C@H]1O
- H(+) (MNXM1; mnx:PROTON), H, charge 1, SMILES [H+]
- (R)-metanephrine (MNXM734904; chebi:189646), C10H16NO3, charge 1, SMILES C[NH2+]C[C@H](O)C1=CC(OC)=C(O)C=C1
- S-adenosyl-L-methionine (MNXM1363767; chebi:59789), C15H23N6O5S, charge 1, SMILES C[S+](CC[C@H]([NH3+])C(=O)[O-])C[C@H]1O[C@@H](N2C=NC3=C2N=CN=C3N)[C@H](O)[C@@H]1O
- (R)-adrenaline (MNXM31772; chebi:71406), C9H14NO3, charge 1, SMILES C[NH2+]C[C@H](O)C1=CC=C(O)C(O)=C1

The same reaction in each source database:
- BiGG: S-Adenosyl-L-homocysteine + H+ + Metanephrine = S-Adenosyl-L-methionine + Adrenaline
- KEGG: S-Adenosyl-L-methionine + L-Adrenaline <=> S-Adenosyl-L-homocysteine + L-Metanephrine
- MetaCyc: S-adenosyl-L-methionine + (R)-adrenaline => metanephrine + S-adenosyl-L-homocysteine + H+
- Rhea: (R)-adrenaline + S-adenosyl-L-methionine = (R)-metanephrine + S-adenosyl-L-homocysteine + H(+)
- ModelSEED: S-Adenosyl-L-methionine + L-Adrenaline = S-Adenosyl-homocysteine + H+ + L-Metanephrine
- VMH: S-Adenosyl-L-methionine + Adrenaline => h + S-Adenosyl-L-homocysteine + Metanephrine

Names: S-Adenosyl-L-methionine:catechol O-methyltransferase; S-adenosyl-L-methionine:catechol O-methyltransferase; R02920; adrenaline O-methyltransferase; RXN-10909.e; catechol O-methyltransferase
EC numbers: 2.1.1.6 (catechol O-methyltransferase)
Source identifiers: BiGG SALMCOM2, KEGG R02920, MetaCyc RXN-10909, Rhea 72251, ModelSEED rxn02088, ModelSEED rxn21213, VMH SALMCOM2
MetaNetX MNXR198515
